Organism: Mus musculus
Source: CORUM 5.0

Subunits:
- Baz2a
- Smarca5

Complex: Baz2a-Smarca5 complex